1,N(2)-propanodeoxyguanosine
Bos taurus, Comparative Toxicogenomics Database, MeSH C060934

Interactions in context:
- ALB protein affects the reaction [Acrolein affects the abundance of 1,N(2)-propanodeoxyguanosine] (PMID 19341237)
- ALB protein inhibits the reaction [Docosahexaenoic Acids results in increased abundance of 1,N(2)-propanodeoxyguanosine] (PMID 19341237)
